Automatic matches of the figure's words to Homo sapiens gene names (unchecked): TSLP, IL33, VEGFA
Automatic matches of the figure's words to Mus musculus gene names (unchecked): Tslp, Il4ra, Il23a, Vegfa

Caption: Mechanism of NTCI action in AD through targeted inhibition of importins α5 and β1 comprising the nuclear transport checkpoint. Proinflammatory Stress-Responsive Transcription Factors, which are activated by allergic, autoimmune, and microbial inducers of inflammation are ferried to the cell’s nucleus through an Importin α5-mediated pathway. Metabolic Transcription Factors, which are activated by overfeeding or inborn errors of metabolism are shuttled to the nucleus by Importin β1. NTCI stops binding of Transcription Factors to Importin α5 and Importin β1 thereby preventing the activation of the genes encoding mediators of Atopic Dermatitis as well as genes encoding metabolic intermediates. The latter underlie the link between AD and Metabolic Syndrome (see text and Suppl. Fig. for expanded view of proinflammatory signaling to the nucleus comparing NTCI action with currently used drugs in AD). NPC, Nuclear Pore Complex.
Paper: Genomic control of inflammation in experimental atopic dermatitis. Yan Liu, et al. Sci Rep. 2022;12:18891. PMC9640569, F6
Pathway figure: Genomic control of inflammation in experimental atopic dermatitis
